EC 2.4.99 (BRENDA)
KEGG pathways: Glycosphingolipid biosynthesis - ganglio series; Glycosphingolipid biosynthesis - lacto and neolacto series
MetaCyc pathways: Escherichia coli serotype O:104 O antigen biosynthesis; Escherichia coli serotype O:107 O antigen biosynthesis; Escherichia coli serotype O:111/Salmonella enterica serotype O:35 O antigen biosynthesis; Escherichia coli serotype O:117 O antigen biosynthesis; Escherichia coli serotype O:127 O antigen biosynthesis; Escherichia coli serotype O:128 O antigen biosynthesis; Escherichia coli serotype O:149/Shigella boydii serotype O1 O antigen biosynthesis; Escherichia coli serotype O:15 O antigen biosynthesis; Escherichia coli serotype O:152 O antigen biosynthesis; Escherichia coli serotype O:157/Salmonella enterica serotype O:30 O antigen biosynthesis; Escherichia coli serotype O:169 O antigen biosynthesis; Escherichia coli serotype O:177 O antigen biosynthesis; Escherichia coli serotype O:183/Shigella boydii serotype O:10 O antigen biosynthesis; Escherichia coli serotype O:1B/Salmonella enterica serotype O:42 O antigen biosynthesis; Escherichia coli serotype O:2 O antigen biosynthesis; Escherichia coli serotype O:21/Salmonella enterica serotype O:38 O antigen biosynthesis; Escherichia coli serotype O:49 O antigen biosynthesis; Escherichia coli serotype O:50 O antigen biosynthesis; Escherichia coli serotype O:51/Salmonella enterica serotype O:57 O antigen biosynthesis; Escherichia coli serotype O:55/Salmonella enterica serotype O:50 O antigen biosynthesis; Escherichia coli serotype O:56 O antigen biosynthesis; Escherichia coli serotype O:7 O antigen biosynthesis; Escherichia coli serotype O:71/Salmonella enterica serotype O:28ac O antigen biosynthesis; Escherichia coli serotype O:77/Salmonella enterica serotype O:6,14 O antigen biosynthesis; Escherichia coli serotype O:85/Salmonella enterica serotype O:17 O antigen biosynthesis; Escherichia coli serotype O:86 O antigen biosynthesis; Kdo8N transfer to lipid IVA; Porphyromonas gingivalis O-LPS antigen biosynthesis; Salmonella enterica serotype O:13 O antigen biosynthesis; Salmonella enterica serotype O:18 O antigen biosynthesis; Salmonella enterica serotype O:2 O antigen biosynthesis; Salmonella enterica serotype O:3,10 O antigen biosynthesis; Salmonella enterica serotype O:39 O antigen biosynthesis; Salmonella enterica serotype O:4 O antigen biosynthesis (group B1); Salmonella enterica serotype O:6,7 O antigen biosynthesis; Salmonella enterica serotype O:8 O antigen biosynthesis; Salmonella enterica serotype O:9 O antigen biosynthesis; Salmonella enterica serotype O:9,46 O antigen biosynthesis; Salmonella enterica serotype O:9,46,27 O antigen biosynthesis; Shigella boydii serotype 6 O antigen biosynthesis; colanic acid (Escherichia coli K12) biosynthesis; enterobacterial common antigen biosynthesis; lipid A-core biosynthesis (H. pylori); septacidin biosynthesis; succinoglycan biosynthesis